A KEGG ortholog group

## Reactions catalysed
Psoralen + NADPH + Oxygen + H+ <=> Xanthotoxol + NADP+ + H2O (R08999)
Xanthotoxin + NADPH + Oxygen + H+ <=> 5-Hydroxyxanthotoxin + NADP+ + H2O (R12877)
Scopoletin + NADPH + Oxygen + H+ <=> Fraxetin + NADP+ + H2O (R12878)
Esculetin + NADPH + Oxygen + H+ <=> 6,7,8-Trihydroxycoumarin + NADP+ + H2O (R12879)

## Pathways
Biosynthesis of various plant secondary metabolites (map00999)
Biosynthesis of secondary metabolites (map01110)

## Functional classification
KEGG Orthology (KO) > Brite Hierarchies > Protein families: metabolism > Cytochrome P450
Cytochrome P450 > Cytochrome P450, plant type > CYP71 family

This ortholog is cytochrome P450 family 71 subfamily AZ.
KEGG ortholog K25523
Symbol: CYP71AZ
EC: 1.14.14.-

## References
Krieger C et al. The CYP71AZ P450 Subfamily: A Driving Factor for the Diversification of Coumarin  Biosynthesis in Apiaceous Plants. Front Plant Sci 9:820 (2018) doi:10.3389/fpls.2018.00820
